Reaction: H2O + Double-stranded DNA <-> dAMP + Double-stranded DNA (SABIO-RK)

Thermus thermophilus: Acting on ester bonds (EC 3.1), nrnA (Q5SM25). Source: Role of RecJ-like protein with 5'-3' exonuclease activity in oligo(deoxy)nucleotide degradation (PMID 21087930).
  - H2O + Double-stranded DNA => dAMP + Double-stranded DNA; cofactor Mn2+; rate law Michaelis-Menten; recombinant; pH 7.5, 37 °C; concentration(Double-stranded DNA) 1e-05 to 0.0015 M, Km(Double-stranded DNA) 0.00012 ± 2.9e-05 M, kcat/Km(Double-stranded DNA) 43 M^-1 s^-1, kcat 0.0052 ± 0.002 s^-1, concentration(Mn2+) 0.005 M, concentration(unknown compound) 2.5e-10 to 2.5e-07 M